Curated chemical-gene interactions, Comparative Toxicogenomics Database
Organism: Homo sapiens

The compound results in decreased activity of protein:
- CYP2C9, CYP2D6, CYP3A4 (PMID 18420780)

Compound: 5-methoxyindole (MeSH C487413)
